acetamiprid
Mus musculus, Comparative Toxicogenomics Database, MeSH C464485

Acetamiprid results in decreased expression of mRNA:
- Chrna4, Chrna7, Cyp11a1, Cyp17a1, Hsd17b1, Lhcgr, Mki67, Star, Top2a (PMID 30103633)

Acetamiprid results in increased expression of protein:
- Bcl2, Trp53 (PMID 36457797)

Acetamiprid results in decreased expression of:
- Chrnb2 (PMID 27669271)

Effects on cell and tissue processes:
- acetamiprid results in decreased blastocyst development, in Cleavage Stage, Ovum (PMID 29061322)
- acetamiprid results in increased cell death, in Blastocyst (PMID 29061322)
- acetamiprid results in decreased embryonic cleavage, in Cleavage Stage, Ovum (PMID 29061322)
- acetamiprid affects microglial cell activation, in Dentate Gyrus, Microglia (PMID 30693975)
- acetamiprid results in increased necrotic cell death, in Kidney Tubules, Distal (PMID 36457797)
- acetamiprid results in increased negative regulation of neurogenesis, in Dentate Gyrus (PMID 30693975)
- acetamiprid results in increased negative regulation of neurogenesis, in Telencephalon (PMID 30047162)
- acetamiprid results in increased positive regulation of microglial cell activation, in Brain (PMID 30047162)
- acetamiprid affects regulation of cell cycle, in Telencephalon (PMID 30047162)
- acetamiprid affects spermatogenesis, in Testis (PMID 30103633)
